# PrabotulinumtoxinA (USAN)
KEGG drug D11405
Also called: PrabotulinumtoxinA-xvfs; Jeuveau (TN)

Properties
  Formula: C6760H10447N1743O2010S32
  Exact mass: 149228.9908
  Mol weight: 149320.87

Efficacy
  Skeletal muscle relaxant

Targets
  SNAP25

Pathways of the targets
  Synaptic vesicle cycle (hsa04721)

Class
  Musculo-skeletal system agent
  DG02029  Muscle relaxant
  DG01696  Peripherally-acting muscle relaxant
  DG03117  Nondepolarizing neuromuscular blocking agent

Classification
  Anatomical Therapeutic Chemical (ATC) classification > M MUSCULO-SKELETAL SYSTEM > M03 MUSCLE RELAXANTS > M03A MUSCLE RELAXANTS, PERIPHERALLY ACTING AGENTS > M03AX Other muscle relaxants, peripherally acting agents > M03AX01 Botulinum toxin
  USP drug classification > Dermatological Agents > Dermatological Agents, Other > Dermatological Agents, Miscellaneous > Prabotulinumtoxin A
  Drug groups > Musculo-skeletal system agent > DG02029  Muscle relaxant > DG01696  Peripherally-acting muscle relaxant > DG03117  Nondepolarizing neuromuscular blocking agent > DG00772  Botulinum toxin
  Target-based classification of drugs > Not elsewhere classified > Organismal systems > Nervous system > SNAP25
  New drug approvals in the USA [br08319.html] > New molecular entities and new therapeutic biological products
  New drug approvals in the USA, Europe and Japan [br08328.html] > Approval dates by FDA, EMA and PMDA

Comment
  Treatment of glabellar lines
  ATC code: M03AX01
  Chemical structure group: DG00772
  Product (DG00772): D00783<JP/US> D02735<US> D11405<US> D08957<US> D10012<JP/US> D10949<US>

Cross-references
  CAS: 93384-43-1
  PubChem: 384585383
